Type: protein
Organism: Homo sapiens

Targets:
[this protein] up-regulates the activity of HOPS tethering complex (complex) by binding. PMID 30704899
[this protein] up-regulates the activity of STX17 by binding. PMID 30704899

Regulator: RUBCNL
Identifier: Q9H714
Protein name: Protein associated with UVRAG as autophagy enhancer